EC 3.6.5.5: dynamin GTPase (BRENDA) (part 1 of 6)
Reaction: GTP + H2O = GDP + phosphate
Class: Hydrolases > Acting on acid anhydrides > Acting on GTP to facilitate cellular and subcellular movement
Synonyms: AtDRP1A, B-dynamin , caSey1p, D100 , dDyn, DLC1, DLP-1, DLP1, DlpA, DlpB, DlpC, Dnm1, DNM1L, DNM2, DNM3, DRP, Drp1, DRP1E, DRP5A, Drp6, DrpB, Dyn, Dyn I, Dyn-1, Dyn1, DYN2, Dyn2aa, Dyn2ab, Dyn2ba, Dyn2bb, Dyn3, dynamin, dynamin 1, dynamin 1 GTPase, dynamin 2, dynamin 2aa, dynamin 3, Dynamin BREDNM19 , dynamin family GTPase, dynamin GTPase, dynamin I, dynamin I GTPase, dynamin I guanosine triphosphatase, Dynamin UDNM , Dynamin, brain , Dynamin, testicular , dynamin-1, dynamin-1 GTPase, dynamin-1-like GTPase, dynamin-2, dynamin-3, dynamin-like GTPase, dynamin-like guanosine triphosphatase, dynamin-like guanosine-triphosphate hydrolase, dynamin-like myxovirus resistance protein A, dynamin-like protein 1, dynamin-like protein 6, dynamin-related GTPase, dynamin-related protein, dynamin-related protein 1, dynamin-related protein 1A, dynamin-related protein 1E, dynamin-related protein 2A, dynamin-related protein B, dynamin-retated GTPase Drp1, dynamin1, dynamin2, dynamine-related GTPase, dynein light chain 1, dynI, dynI GTPase, GTP phosphohydrolase, GTPase, GTPase dynamin, GTPase dynamin-1, GTPase dynamin-related protein 1, guanine triphosphatase, guanosine 5'-triphosphatase, guanosine triphosphatase, large GTPase, Mfn1, mitochondrial division dynamin, mitochondrial dynamin, mitochondrial inner membrane fusion dynamin Mgm1, mitofusin 1, mOPA1, Mx GTPase, MX1, MxA, myxovirus resistance GTPase, neurolastin, Nicotiana tabacum dynamin-related protein 3, NtDRP3, OPA1, optic atrophy 1, PfDYN2, phosphatase, guanosine tri-, Protein shibire, ribosomal GTPase, Sey1p, Shibire protein , T-dynamin , Vps1p
KEGG pathways: Purine metabolism

Liu, J.P.; Sim, A.T.R.; Robinson, P.J. Calcineurin inhibition of dynamin I GTPase activity coupled to nerve terminal depolarization (1994), Science, 265, 970-973.
Organisms: Rattus norvegicus
Natural substrates and products: GTP + H2O -> GDP + phosphate (enzyme is involved in endocytosis); GTP + H2O -> GDP + phosphate (dynamin I phosphorylation by protein kinase C and dephosphorylation by calcineurin serve as molecular switches to control nerve terminal vesicle recycling)
Substrates and products: GTP + H2O -> GDP + phosphate
Localisation: membrane (peripheral membrane fraction)
Source tissue: brain (nerve terminals)
Post-translational modification: side-chain modification (dynamin I phosphorylation by protein kinase C and dephosphorylation by calcineurin serve as molecular switches to control nerve terminal vesicle recycling)

Binns, D.D.; Barylko, B.; Grichine, N.; Atkinson, M.A.L.; Helms, M.K.; Jameson, D.M.; Eccleston, J.F.; Albanesi, J.P. Correlation between self-association modes and GTPase activation of dynamin (1999), J. Protein Chem., 18, 277-290.
Organisms: Bos taurus
Natural substrates and products: GTP + H2O -> GDP + phosphate (plays an essential role in synaptic vesicle recycling)
Substrates and products: GTP + H2O -> GDP + phosphate (dynamin self-association is not sufficient condition for the expression of maximal GTPase activity, dynamin molecules must be in proper conformation or orientation if they are to form an active oligomer)
Source tissue: brain
Subunits: dynamin is characterized by a tetramer/monomer equilibrium. Dynamin molecules must be in proper conformation or orientation if they are to form an active oligomer

Rasmussen, R.K.; Rusak, J.; Price, G.; Robinson, P.J.; Simpson, R.J.; Dorow, D.S. Mixed-lineage kinase 2-SH2 domain binds dynamin and greatly enhances activation of GTPase by phospholipid (1998), Biochem. J., 335, 119-124.
Organisms: Homo sapiens, Ovis aries, Rattus norvegicus
Substrates and products: GTP + H2O -> GDP + phosphate [Homo sapiens, Rattus norvegicus, Ovis aries]
Activators (+): Phospholipid (mixed-lineage kinase 2-SH2 domain binds dynamin and greatly enhances activation of GTPase by phospholipid) [Homo sapiens, Rattus norvegicus, Ovis aries]
Source tissue: brain [Rattus norvegicus, Ovis aries]; breast adenocarcinoma cell [Homo sapiens]

Lin, H.C.; Gilman, A.G. Regulation of dynamin I GTPase activity by G protein betagamma subunits and phosphatidylinositol 4,5-bisphosphate (1996), J. Biol. Chem., 271, 27979-27982.
Organisms: Bos taurus, Homo sapiens
Natural substrates and products: GTP + H2O -> GDP + phosphate (critical step in fission of coated pits to form coated vesicles) [Homo sapiens, Bos taurus]; GTP + H2O -> GDP + phosphate (plays an essential role in synaptic vesicle recycling) [Homo sapiens, Bos taurus]
Substrates and products: GTP + H2O -> GDP + phosphate [Homo sapiens, Bos taurus]
Activators (+): phosphatidylinositol-4,5-bisphosphate (activates) [Homo sapiens, Bos taurus]
Inhibitors (-): heterotrimeric G protein betagamma subunit complex (oligomerization of dynamin prevents inhibition) [Bos taurus, Homo sapiens]
Source tissue: brain [Bos taurus]; SF-9 cells infected with recombinant baculovirus encoding human dynamin I [Homo sapiens]

Oh, P.; McIntosh, D.P.; Schnitzer, J.E. Dynamin at the neck of caveolae mediates their budding to form transport vesicles by GTP-driven fission from the plasma membrane of endothelium (1998), J. Cell Biol., 141, 101-114.
Organisms: Rattus norvegicus
Natural substrates and products: GTP + H2O -> GDP + phosphate (through its ability to oligomerize, dynamin appears to form a structural collar around the neck of caveolae that hydrolyzes GTP to mediate internalization via the fission of caveolae from the plasma membrane to form free transport vesicles)
Substrates and products: GTP + H2O -> GDP + phosphate
Localisation: caveolae (neck); membrane (endothelial plasma membrane)
Source tissue: lung

Shpetner, H.S.; Vallee, R.B. Dynamin is a GTPase stimulated to high levels of activity by microtubules (1992), Nature, 355, 733-735.
Organisms: Bos taurus
Substrates and products: GTP + H2O -> GDP + phosphate (highly specific for GTP)
Inhibitors (-): beta,gamma-methyleneguanosine-5'-monophosphate; GTP-gamma-S; guanylyl-iminodiphosphate; NEM
KM: 0.012 mM for GTP
Localisation: microtubule
Source tissue: brain
Molecular weight: 100000 Da (dynamin I)

Tuma, P.L.; Stachniak, M.C.; Collins, C.A. Activation of dynamin GTPase by acidic phospholipids and endogenous rat brain vesicles (1993), J. Biol. Chem., 268, 17240-17246.
Organisms: Rattus norvegicus
Natural substrates and products: GTP + H2O -> GDP + phosphate (enzyme is involved in endocytosis)
Substrates and products: GTP + H2O -> GDP + phosphate
Activators (+): phosphatidylglycerol (stimulates); phosphatidylinositol (stimulates); phosphatidylserine (stimulates)
Source tissue: brain

Tuma, P.L.; Collins, C.A. Activation of dynamin GTPase is a result of positive cooperativity (1994), J. Biol. Chem., 269, 30842-30847.
Organisms: Rattus norvegicus
Natural substrates and products: GTP + H2O -> GDP + phosphate (enzyme is involved in endocytosis)
Substrates and products: GTP + H2O -> GDP + phosphate
Activators (+): endogenouse rat brain vesicles (cooperative interactions between dynamin molecules are responsible for the apparent activation of GTPase observed); microtubules (cooperative interactions between dynamin molecules are responsible for the apparent activation of GTPase observed); Phospholipid (acidic phospholipids, cooperative interactions between dynamin molecules are responsible for the apparent activation of GTPase observed)
Source tissue: brain

Warnock, D.E.; Terlecky, L.J.; Schmid, S.L. Dynamin GTPase is stimulated by crosslinking through the C-terminal proline-rich domain (1995), EMBO J., 14, 1322-1328.
Organisms: Homo sapiens
Substrates and products: GTP + H2O -> GDP + phosphate
Activators (+): antibodies (stimulate by crosslinking through the C-terminal proline-rich domain of dynamin)
Cloning: overexpression of human neuronal dynamin in Sf9 insect cells

Liu, J.P.; Zhang, Q.X.; Baldwin, G.; Robinson, P.J. Calcium binds dynamin I and inhibits its GTPase activity (1996), J. Neurochem., 66, 2074-2081.
Organisms: Rattus norvegicus
Substrates and products: GTP + H2O -> GDP + phosphate
Activators (+): phosphatidylserine (stimulates)
Inhibitors (-): Ca2+ (inhibits dynamin I GTPase activity after stimulation by phosphorylation or by phospholipids but not after stimulation a glutathione S-transferase-SH3 fusion protein containing the SH3-domain of phosphoinositide 3-kinase)
Source tissue: brain (nerve terminals)

Barylko, B.; Binns, D.; Lin, K.M.; Atkinson, M.A.L.; Jameson, D.M.; Yin, H.L.; Albanesi, J.P. Synergistic activation of dynamin GTPase by Grb2 and phosphoinositides (1998), J. Biol. Chem., 273, 3791-3797.
Organisms: Bos taurus
Natural substrates and products: GTP + H2O -> GDP + phosphate (enzyme is essential for budding clathrin-coated vesicles from the plasma membrane)
Substrates and products: GTP + H2O -> GDP + phosphate
Activators (+): 1-O-(1,2-di-O-palmitoyl-sn-glycerol-3-benzyloxyphosphoryl)-D-myo-inositol 3,4,5-triphosphate (activates, binds to the pleckstrin homology domain); Grb2 (activates, binds to carboxyl-terminal proline/arginine-rich domain. Grb2 and phosphatidylinositol 4,5-bisphosphate together increase the dynamin GTPase activity up to 4fold higher than that obtained by these activators tested separately); microtubules (activates, binds to carboxyl-terminal proline/arginine-rich domain); phosphatidylinositol 3,4-bisphosphate (weak activation, binds to the pleckstrin homology domain); phosphatidylinositol-4,5-bisphosphate (best activator, binds to the pleckstrin homology domain. Grb2 and phosphatidylinositol 4,5-bisphosphate together increase the dynamin GTPase activity up to 4fold higher than that obtained by these activators tested separately)
Source tissue: brain

Fish, K.N.; Schmid, S.L.; Damke, H. Evidence that dynamin-2 functions as a signal-transducing GTPase (2000), J. Cell Biol., 150, 145-154.
Organisms: Homo sapiens, Rattus norvegicus
Natural substrates and products: GTP + H2O -> GDP + phosphate (dynamin 2 can act as a signal transducing GTPase affecting transcriptional regulation) [Homo sapiens, Rattus norvegicus]
Substrates and products: GTP + H2O -> GDP + phosphate [Homo sapiens, Rattus norvegicus]

Omata, W.; Shibata, H.; Suzuki, Y.; Tanaka, S.; Suzuki, T.; Takata, K.; Kojima, I. Subcellular distribution of GLUT4 in Chineses hamster ovary cells overexpressing mutant dynamin: evidence that dynamin is a regulatory GTPase in GLUT4 endocytosis (1997), Biochem. Biophys. Res. Commun., 241, 401-406.
Organisms: Homo sapiens
Natural substrates and products: GTP + H2O -> GDP + phosphate (dynamin is a regulatory GTPase in endocytosis of the glucose transporter GLUT4)
Substrates and products: GTP + H2O -> GDP + phosphate
Cloning: overexpression in Chineses hamster ovary cells

Gout, I.; Dhand, R.; Hiles, I.D.; Fry, M.J.; Panayotou, G; Das, P.; Truong, O.; Totty, N.F.; Hsuan, J.; Booker, G.W.; Campbell, I.D.; Waterfield, M.D. : The GTPase dynamin binds to and is activated by a subset of SH3 domains (1993), Cell, 75, 25-36.
Organisms: Rattus norvegicus
Substrates and products: GTP + H2O -> GDP + phosphate
Activators (+): SH3 domains (stimulation by several recombinant SH3 domains, binding through proline-rich sequence motifs)

Maeda, K.; Nakata, T.; Noda, Y.; Sato-Yoshitake, R.; Hirokawa, N. Interaction of dynamin with microtubules: its structure and GTPase activity investigated by using highly purified dynamin (1992), Mol. Biol. Cell, 3, 1181-1194.
Organisms: Rattus norvegicus
Substrates and products: ATP + H2O -> ADP + phosphate (dynamin also has ATPase activity); GTP + H2O -> GDP + phosphate
Activators (+): microtubules (accelerates GTPase activity up to 150fold, about 4fold activation of ATPase activity)
KM: 0.025 mM for GTP (in presence of microtubules); 0.2 mM for ATP; 0.37 mM for GTP (in absence of microtubules)
Source tissue: brain
Molecular weight: 100000 Da (gel filtration)

Warnock, D.E.; Schmid, S.L. Dynamin GTPase, a force-generating molecular switch (1996), Bioessays, 18, 885-893.
Organisms: Drosophila sp. (in: flies), Homo sapiens, Rattus norvegicus
Natural substrates and products: GTP + H2O -> GDP + phosphate (regulates late events in clathrin-coated vescicle formation, GTP hydrolysis is required for vesicle detachment, a concerted conformational change resulting from coordinated GTP hydrolysis by the dynamin oligomer might by sufficient to generate force) [Homo sapiens, Rattus norvegicus]
Substrates and products: GTP + H2O -> GDP + phosphate [Drosophila sp. (in: flies), Homo sapiens, Rattus norvegicus]
Source tissue: brain [Rattus norvegicus]; HeLa cell [Homo sapiens]

Warnock, D.E.; Baba, T.; Schmidt, S.L. Ubiquitously expressed dynamin-II has a higher intrinsic GTPase activity and a greater propensity for self-assembly than neuronal dynamin-I (1997), Mol. Biol. Cell, 8, 2553-2562.
Organisms: Rattus norvegicus
Substrates and products: GTP + H2O -> GDP + phosphate
Activators (+): Grb2 (stimulates); microtubules (stimulates); dynamin I and II are stimulated by self-assembly, dynamin II has a greater propensity for self-assembly than neuronal dynamin I; SH3 domains (stimulates)
Localisation: membrane (dynamin I and dynamin II are specifically localized to and highly concentrated in coated pits on the plasma membrane and can assemble in vitro into rings and helical arrays)
Cloning: expression of dynamin II in Tn5 cells

Labrousse, A.M.; Shurland, D.L.; van der Bliek, A.M. Contribution of the GTPase domain to the subcellular localization of dynamin in the nematode Caenorhabditis elegans (1998), Mol. Biol. Cell, 9, 3227-3239.
Organisms: Caenorhabditis elegans
Natural substrates and products: GTP + H2O -> GDP + phosphate (enzyme plays an important role in the recycling of synaptic vesicles. Different dynamin domains contribute to axonal transport and the sequestration of a pool of dynamin molecules in synaptic cytosol)
Substrates and products: GTP + H2O -> GDP + phosphate
Source tissue: neuron

Wilkowsky, S.E.; Barbieri, M.A.; Stahl, P.D.; Isola, E.L.D. Regulation of Trypanosoma cruzi invasion of nonphagocytic cells by the endocytically active GTPases dynamin, Rab5, and Rab7 (2002), Biochem. Biophys. Res. Commun., 291, 516-521.
Organisms: Homo sapiens
Natural substrates and products: GTP + H2O -> GDP + phosphate (plays a role in clathrin-mediated endocytosis, the endocytically active GTPase dynamin plays a role in the regulation of Trypanosoma cruzi invasion of nonphagocytic cells, dynamin acts as a limiting factor in allowing trypomastigotes to invade host cells)
Substrates and products: GTP + H2O -> GDP + phosphate
Source tissue: HeLa cell
Variants: K44A (mutant defective in GTP binding and hydrolysis, the Trypanosoma cruzi invasion of nonphagocytic cells is completely abolished by overexpression of the dominant negative mutant of dynamin K44A)
Cloning: expression of wild-type and K44A mutant dynamin in HeLa cells

Thompson, H.M.; Skop, A.R.; Euteneuer, U.; Meyer, B.J.; McNiven, M.A. The large GTPase dynamin associates with the spindle midzone and is required for cytokinesis (2002), Curr. Biol., 12, 2111-2117.
Organisms: Caenorhabditis elegans
Protein: Dyn-1, wild-type N2 strain, mutant strain dyn-1(ky51)
Natural substrates and products: GTP + H2O -> GDP + phosphate (the large GTPase dynamin is involved in membrane tubulation and vesiculation, it associates with the spindle midzone and is required for cytokinesis)
Substrates and products: GTP + H2O -> GDP + phosphate
Localisation: membrane (dynamin localizes to newly formed cleavage furrow membranes and accumulates at the midbody of dividing embryos); spindle (mitotic, midzone)
Source tissue: embryo (dynamin localizes to newly formed cleavage furrow membranes and accumulates at the midbody of dividing embryos)
Variants: dyn-1 temperature-sensitive mutant dyn-1(ky51)
Names used: Dyn-1

Song, B.D.; Leonard, M.; Schmid, S.L. Dynamin GTPase domain mutants that differentially affect GTP binding, GTP hydrolysis, and clathrin-mediated endocytosis (2004), J. Biol. Chem., 279, 40431-40436.
Organisms: Homo sapiens
Protein: recombinant dynamin1
Natural substrates and products: GTP + H2O -> GDP + phosphate (GTP hydrolysis is required for clathrin-mediated endocytosis in vivo)
Substrates and products: GTP + H2O -> GDP + phosphate (conformational changes in the active site accompany self-assembly, dynamin domain structure, Thr-65 plays an important role in catalysis, Thr-141 has roles in both GTP binding and hydrolysis)
Activators (+): dynamin can self-assemble forming higher order structures such as rings and spirals that exhibit up to 100fold stimulated GTPase activity, conformational changes in the active site accompany self-assembly
KM: kinetic data, temperature-dependent effects on kinetic parameters, self-assembly alters the Km for GTP; 0.0034 mM for GTP (22°C, wild-type dynamin, basal GTPase activity); 0.0053 mM for GTP (22°C, wild-type dynamin, lipid tubule stimulated GTPase activity); 0.037 mM for GTP (37°C, wild-type dynamin, lipid tubule stimulated GTPase activity); 0.041 mM for GTP (37°C, S61A mutant dynamin: lipid tubule stimulated GTPase activity, T65D mutant dynamin: basal GTPase activity); 0.056 mM for GTP (37°C, S61D and T141A mutant dynamin, lipid tubule stimulated GTPase activity); 0.067 mM for GTP (37°C, S61A mutant dynamin, basal GTPase activity); 0.068 mM for GTP (37°C, S61D mutant dynamin, basal GTPase activity); 0.102 mM for GTP (37°C, wild-type dynamin, basal GTPase activity); 0.149 mM for GTP (37°C, T65H mutant dynamin, basal GTPase activity); 0.174 mM for GTP (37°C, T141A mutant dynamin, basal GTPase activity); 0.513 mM for GTP (37°C, T65D mutant dynamin, lipid tubule stimulated GTPase activity); 0.763 mM for GTP (37°C, T141D mutant dynamin, basal GTPase activity); 0.88 mM for GTP (37°C, T65A mutant dynamin, basal GTPase activity); 0.988 mM for GTP (37°C, T65H mutant dynamin, lipid tubule stimulated GTPase activity); 1.94 mM for GTP (37°C, T141D mutant dynamin, lipid tubule stimulated GTPase activity); 2.115 mM for GTP (37°C, T65A mutant dynamin, lipid tubule stimulated GTPase activity)
kcat: kinetic data, temperature-dependent effects on kinetic parameters; 0.0003 s-1 for GTP (37°C, T65D and T65H mutant dynamin, basal GTPase activity); 0.0013 s-1 for GTP (37°C, T65A mutant dynamin, basal GTPase activity); 0.0025 s-1 for GTP (37°C, T141D mutant dynamin, basal GTPase activity); 0.0032 s-1 for GTP (22°C, wild-type dynamin, basal GTPase activity); 0.0072 s-1 for GTP (37°C, S61D mutant dynamin, basal GTPase activity); 0.016 s-1 for GTP (37°C, T65D and T65H mutant dynamin, lipid tubule stimulated GTPase activity); 0.02 s-1 for GTP (37°C, T65A mutant dynamin, lipid tubule stimulated GTPase activity); 0.025 s-1 for GTP (37°C, T141D mutant dynamin, lipid tubule stimulated GTPase activity); 0.032 s-1 for GTP (37°C, S61A mutant dynamin, basal GTPase activity); 0.043 s-1 for GTP (37°C, wild-type dynamin, basal GTPase activity); 0.112 s-1 for GTP (37°C, T141A mutant dynamin, basal GTPase activity); 0.13 s-1 for GTP (22°C, wild-type dynamin, lipid tubule stimulated GTPase activity); 0.44 s-1 for GTP (37°C, S61D mutant dynamin, lipid tubule stimulated GTPase activity); 1.43 s-1 for GTP (37°C, S61A mutant dynamin, lipid tubule stimulated GTPase activity); 1.75 s-1 for GTP (37°C, wild-type dynamin, lipid tubule stimulated GTPase activity); 3.08 s-1 for GTP (37°C, T141A mutant dynamin, lipid tubule stimulated GTPase activity)
Variants: effect of dynamin GTPase domain mutations on GTP binding, GTP hydrolysis and clathrin-mediated endocytosis; S61A (mutation lowers the rate of assembly-stimulated GTP hydrolysis without altering the Km for GTP, kinetic data); S61D (kinetic data); T141A (mutation increases the rate of assembly-stimulated GTP hydrolysis without altering the Km for GTP, kinetic data); T141D (kinetic data); T65A (mutation dramatically lowers both the rate of assembly-stimulated GTP hydrolysis and the affinity for GTP, kinetic data); T65D (mutation dramatically lowers both the rate of assembly-stimulated GTP hydrolysis and the affinity for GTP, kinetic data); T65H (mutation dramatically lowers both the rate of assembly-stimulated GTP hydrolysis and the affinity for GTP, kinetic data)
Subunits: dynamin can self-assemble forming higher order structures such as rings and spirals that exhibit up to 100fold stimulated GTPase activity
Temperature optimum: 37 °C (assay at)
Temperature range: 22-37 °C (both the basal and assembly-stimulated rates of GTP hydrolysis for wild-type dynamin are 10fold lower when assayed at 22°C compared with 37°C, effect of these temperatures on the Km)
Cloning: gene for dynamin1, expression in HEK293-cre4 cells
Purification: recombinant dynamin-1
Names used: dynamin 1

Damke, H.; Baba, T.; Warnock, D.E.; Schmid, S.L. Induction of mutant dynamin specifically blocks endocytic coated vesicle formation (1994), J. Cell. Biol., 127, 915-934.
Organisms: Homo sapiens
Protein: neuron-specific isoform: dynamin-1
Natural substrates and products: GTP + H2O -> GDP + phosphate (dynamin plays a role in clathrin-mediated endocytosis, it plays a role in vesicle budding, dynamin is specifically required for endocytic coated vesicle formation and its GTP binding and hydrolysis activities are required to form constricted coated pits and, subsequently, for coated vesicle budding)
Substrates and products: GTP + H2O -> GDP + phosphate
Activators (+): microtubule (activates GTPase activity)
Localisation: clathrin-coated vesicle (dynamin is associated with isolated coated vesicles); cytosol (cytosolic protein, dynamin undergoes a cycle of membrane association/dissociation coupled to the cycle of GTP exchange and hydrolysis); plasma membrane (membrane-bound dynamin is specifically targeted to clathrin-coated pits at the plasma membrane, where it is required for coated pit constriction and coated vesicle budding, dynamin undergoes a cycle of membrane association/dissociation coupled to the cycle of GTP exchange and hydrolysis)
Source tissue: neuron (neuron-specific dynamin-1)
Variants: K44A (mutant defective in GTP binding and hydrolysis, mutation in the first of three nucleotide binding elements, in HeLa cells overexpressing mutant dynamin, coated pits fail to become constricted and coated vesicles fail to bud, so that endocytosis via both transferrin and EGF receptors is potently inhibited, these cells accumulate long tubules, many of which remain connected to the plasma membrane, detailed biochemical and morphological analysis of the functional consequences of overexpression of the dynamin mutant)
Subunits: x * 100000, about, Western blot analysis
Molecular weight: 100000 Da (x * 100000, about, Western blot analysis)
pH optimum: 7.4 (assay at)
Cloning: expression of wild-type and K44A mutant dynamin-1 in HeLa cells and in Sf9 cells
Purification: recombinant wild-type and K44A mutant dynamin-1, expressed in Sf9 cells
Names used: dynamin-1

Barylko, B.; Binns, D.D.; Albanesi, J.P. Activation of dynamin GTPase activity by phosphoinositides and SH3 domain-containing proteins (2001), Methods Enzymol., 329, 486-496.
Organisms: Bos taurus
Protein: GTPase activity of dynamin-1
Natural substrates and products: GTP + H2O -> GDP + phosphate (involved in membrane vesiculation)
Substrates and products: GTP + H2O -> GDP + phosphate
Activators (+): 1-O-(1,2-di-O-palmitoyl-sn-glycerol-3-benzyloxyphosphoryl)-D-myo-inositol 3,4,5-triphosphate (activates the GTPase activity of dynamin, specific for D-5 phosphoinositides, activation mechanism, activates also in the presence of 100-130 mM NaCl, the interactions are mediated by the dynamin pleckstrin homology domain); anionic liposome (potent stimulation of dynamin GTPase activity at low ionic strength, activator interacts with the highly basic C-terminal proline/arginine-rich domain of dynamin via ionic interactions that are essentially abrogated at physiologic ionic strength); microtubule (potent stimulation of dynamin GTPase activity at low ionic strength, activator interacts with the highly basic C-terminal proline/arginine-rich domain of dynamin via ionic interactions that are essentially abrogated at physiologic ionic strength); dynamin is activated by the facilitation of its self-association, GTPase activity is stimulated by any factor that induces the formation of appropriately oriented dynamin polymers, not activated by phosphatidylinositol 4-phosphate or 1-O-(1,2-di-O-palmitoyl-sn-glycerol-3-benzyloxyphosphoryl)-D-myo-inositol 3,4-diphosphate; phosphatidylinositol 4,5-bisphosphate (activates the GTPase activity of dynamin, specific for D-5 phosphoinositides, activation mechanism, activates also in the presence of 100-130 mM NaCl, the interactions are mediated by the dynamin pleckstrin homology domain); SH3 domain-containing protein (activates the GTPase activity of dynamin, activation mechanism)
KM: 0.005-0.05 mM for GTP (Km is in the range of 0.005-0.05 mM depending on salt and temperature conditions)
Source tissue: brain
Temperature optimum: 20 °C (assay at)
Names used: dynamin-1 (GTPase activity)

Marks, B.; Stowell, M.H.B.; Vallis, Y.; Mills, I.G.; Gibson, A.; Hopkins, C.R.; McMahon, H.T. GTPase activity of dynamin and resulting conformation change are essential for endocytosis (2001), Nature, 410, 231-235.
Organisms: Bos taurus
Protein: dynamin 1
Reaction and mechanism: GTP + H2O = GDP + phosphate (an enzyme with a molecular mass of about 100 kDa that is involved in endocytosis and is instrumental in pinching off membrane vesicles)
Natural substrates and products: GTP + H2O -> GDP + phosphate (involved in clathrin-mediated endocytosis and other vesicular trafficking processes, dynamin has a mechanochemical function in vesicle scission, the GTPase activity of dynamin and the resulting conformation change are essential for endocytosis)
Substrates and products: GTP + H2O -> GDP + phosphate (GTP hydrolysis results in conformational changes in dynamin bound to lipid nanotubes)
Activators (+): oligomerization of dynamin stimulates its GTPase activity
KM: 0.0067 mM for GTP (K142A mutant of the GTPase domain of dynamin); 0.0076 mM for GTP (T141Q mutant of the GTPase domain of dynamin); 0.0078 mM for GTP (wild-type dynamin); 0.0091 mM for GTP (T65A mutant of the GTPase domain of dynamin); 0.065 mM for GTP (R66A mutant of the GTPase domain of dynamin)
kcat: 0.023 s-1 for GTP (T65A mutant of the GTPase domain of dynamin); 0.083 s-1 for GTP (S45N mutant of the GTPase domain of dynamin); 0.45 s-1 for GTP (R66A mutant of the GTPase domain of dynamin); 0.55 s-1 for GTP (T141Q mutant of the GTPase domain of dynamin); 1.8 s-1 for GTP (K142A mutant of the GTPase domain of dynamin); 3.1 s-1 for GTP (wild-type dynamin)
Variants: K142A (mutation in the GTPase domain of dynamin, mutant has a moderately impaired GTPase activity, kinetics); point mutants of the GTPase effector domain of dynamin; R66A (mutation in the GTPase domain of dynamin, kinetics); S45N (mutation in the GTPase domain of dynamin, mutant is defective in GTP binding, kinetics); T141Q (mutation in the GTPase domain of dynamin, mutant is partially inhibited in its GTPase activity, kinetics); T65A (mutation in the GTPase domain of dynamin, very low GTPase activity, kinetics)
Subunits: oligomerization of dynamin stimulates its GTPase activity
Temperature optimum: assay at room temperature
Cloning: wild-type and mutant dynamin is expressed using the baculovirus pBac 4 system, expression in COS-7 cells
Names used: dynamin 1 (GTPase activity)

Jiang, S.; Avraham, H.K.; Kim, T.A.; Rogers, R.A.; Avraham, S. Receptor-type PTP-NP inhibition of dynamin-1 GTPase activity is associated with neuronal depolarization (2006), Cell. Signal., 18, 1439-1446.
Organisms: Rattus norvegicus
Inhibitors (-): depolarization of primary neurons includes direct association of receptor-type protein tyrosine phosphatase PTP-NP with dynamin-1 within 30 s. This association results in significant inhibition of dynamin-1 GTPase activity (about 75% inhibition). Mutation within the phosphatase domain of PTP-NP (PTP-NP(D947A)) abolishes the direct interaction of PTP-NP with dynamin-1 and fails to inhibit dynamin-1 GTPase activity
Source tissue: brain
Names used: dynamin-1 GTPase

Yu, X.; Odera, S.; Chuang, C.H.; Lu, N.; Zhou, Z. C. elegans dynamin mediates the signaling of phagocytic receptor CED-1 for the engulfment and degradation of apoptotic cells (2006), Dev. Cell, 10, 743-757.
Organisms: Caenorhabditis elegans
Natural substrates and products: GTP + H2O -> GDP + phosphate (DYN-1 mediates the signaling of the CED-1 pathway by organizing an intracellular vesicle pool and promoting vesicle delivery to phagocytic cups and phagosomes to support pseudopod extension and apoptotic cell degradation)
Substrates and products: GTP + H2O -> GDP + phosphate
Names used: Dyn-1

Macia, E.; Ehrlich, M.; Massol, R.; Boucrot, E.; Brunner, C.; Kirchhausen, T. Dynasore, a cell-permeable inhibitor of dynamin (2006), Dev. Cell, 10, 839-850.
Organisms: Homo sapiens
Protein: recombinantly expressed in insect cells
Natural substrates and products: GTP + H2O -> GDP + phosphate
Inhibitors (-): dynasore (interferes in vitro with Drp1 (the mitochondrial dynamin) activity of dynamin 2, acts as a potent inhibitor of endocytic pathways known to depend on dynamin by rapidly blocking coated vesicle formation; interferes in vitro with the GTPase activity of dynamin1, acts as a potent inhibitor of endocytic pathways known to depend on dynamin by rapidly blocking coated vesicle formation; interferes in vitro with the GTPase activity of dynamin 2, acts as a potent inhibitor of endocytic pathways known to depend on dynamin by rapidly blocking coated vesicle formation)
Localisation: mitochondrion
Names used: Drp1; dynamin 1; dynamin 2; mitochondrial dynamin

Chugh, J.; Chatterjee, A.; Kumar, A.; Mishra, R.K.; Mittal, R.; Hosur, R.V. Structural characterization of the large soluble oligomers of the GTPase effector domain of dynamin (2006), FEBS J., 273, 388-397.
Organisms: Homo sapiens
Variants: I697A (mutation inhibits oligomerization substantially)
Subunits: oligomerization (large soluble oligomers with a molecular mass of 600000 da) is mediated by the GTPase effector domain. Structural characterization of the large soluble oligomers of the GTPase effector domain of dynamin
Names used: dynamin I

McNiven, M.A.; Baldassarre, M.; Buccione, R. The role of dynamin in the assembly and function of podosomes and invadopodia (2004), Front. Biosci., 9, 1944-1953.
Organisms: Rattus norvegicus
Natural substrates and products: GTP + H2O -> GDP + phosphate (the role of dynamin in the assembly and function of podosomes and invadopodia)
Substrates and products: GTP + H2O -> GDP + phosphate

Ivanov, V.N.; Ronai, Z.; Hei, T.K. Opposite roles of FAP-1 and dynamin in the regulation of Fas (CD95) translocation to the cell surface and susceptibility to Fas ligand-mediated apoptosis (2006), J. Biol. Chem., 281, 1840-1852.
Organisms: Homo sapiens
Natural substrates and products: GTP + H2O -> GDP + phosphate (dynamin-2 facilitates fas protein translocation from the Golgi apparatus via the trans-Golgi network to the cell surface)
Substrates and products: GTP + H2O -> GDP + phosphate
Names used: dynamin-2